MNXR129807: hydroxyacylglutathione hydrolase

Reaction: (R)-lactate + trypanothione = Mono-(lactoyl)trypanothione + H2O
Not balanced or not checked.
EC numbers: 3.1.2.6 (hydroxyacylglutathione hydrolase)

The same reaction in each source database:
- SABIO-RK 10533: H2O + Mono-(lactoyl)trypanothione = D-Lactate + Reduced trypanothione
